# Apolipoprotein D (gene APOD, UniProt P05090, HMDBP12684); also called Apo-D, ApoD

Organism: Homo sapiens
Specific function: APOD occurs in the macromolecular complex with lecithin-cholesterol acyltransferase. It is probably involved in the transport and binding of bilin. Appears to be able to transport a variety of ligands in a number of different contexts.
Domains: Lipocalin_2 (PF08212)

## Associated metabolites
Bilin

## Gene Ontology
Biological process: response to drug; lipid metabolic process; brain development; aging; glucose metabolic process; angiogenesis; negative regulation of smooth muscle cell proliferation; response to axon injury; peripheral nervous system axon regeneration; tissue regeneration; negative regulation of monocyte chemotactic protein-1 production; response to reactive oxygen species; negative regulation of focal adhesion assembly; negative regulation of platelet-derived growth factor receptor signaling pathway; negative regulation of cytokine production involved in inflammatory response; intracellular receptor signaling pathway; negative regulation of lipoprotein lipid oxidation; negative regulation of protein import into nucleus; negative regulation of smooth muscle cell-matrix adhesion; negative regulation of T cell migration
Cellular component: cytoplasm; endoplasmic reticulum; extracellular vesicular exosome; extracellular space; dendrite; perinuclear region of cytoplasm; extracellular region; neuronal cell body; cytosolic ribosome
Molecular function: cholesterol binding; lipid transporter activity

## References
PMID 19159218, PMID 14702039, PMID 15489334, PMID 7613477, PMID 16335952, PMID 14760718, PMID 10391209, PMID 19838169, PMID 24275569, PMID 19139490, PMID 3453108, PMID 2439269, PMID 7918467, PMID 8549691, PMID 2244881, PMID 22171320, PMID 2083249